# POLR2M (RNA polymerase II subunit M)

Organism: Homo sapiens
Source: PhosphoSitePlus regulatory sites

Modified sites with a known effect (1):
- S270 phosphorylation: SHCQKSGsPISSEER | function: molecular association, regulation | process: transcription, altered | protein binding: POLR2A (disrupted) | note: Phosphorylated Gdown1 inhibited TTF2 and TFIIF | PMID 24634214

Protein type: Channel, ligand-gated; Nuclear envelope; Transferase
UniProt: P0CAP2
